Ethylene biosynthesis via S-adenosyl-L-methionine in Musa acuminata (Banana) (Musa cavendishii)

Class: Alkene biosynthesis

Sub-pathway: ethylene from S-adenosyl-L-methionine
Step 2 of 2: 1-aminocyclopropane-1-carboxylate oxidase, gene MAO1B, UniProt Q9FR99, EC 1.14.17.4
  1-aminocyclopropane-1-carboxylate + L-ascorbate + O2 = ethene + L-dehydroascorbate + hydrogen cyanide + CO2 + 2 H2O [RHEA:23640]
  Cofactors: Fe cation
